Chronic stress-induced synaptic changes to corticotropin-releasing factor-signaling in the bed nucleus of the stria terminalis
Chronic stress-induced synaptic changes to corticotropin-releasing factor-signaling in the bed nucleus of the stria terminalis. Isabella Maita, et al. Front Behav Neurosci. 2022;16:903782. PMC9378865, F2

Proposed mechanism of stress-induced neuroplasticity in the anterodorsolateral BNST. In the stressed brain, alterations to CRF G-protein coupled receptors alter sensitivity to CRF binding in undetermined ways. BNST CRFR1 expression is reduced and CRFR2 expression is increased, resulting in altered sensitivity to CRF binding from external projections, such as the CeA. Binding triggers a signaling cascade resulting in increased PKA, which promotes phosphorylation of glutamate receptor GluR1 and phosphorylation of the KCNQ channel. These parallel phosphorylation pathways increase excitability in the ovBNST by increasing mEPSCs and resting membrane potential, respectively. A second pathway regulates CRF signaling, wherein stress increases CRF mRNA, increases upstream regulator PACAP and its receptor PAC1, and decreases upstream inhibitor STEP mRNA and protein production. Increased excitability in ovBNST likely increases GABAergic inhibition of anterodorsal BNST subnuclei that project to the hypothalamus, disinhibiting the PVN. The PVN then releases increased levels of CRF to the anterior pituitary, which activates the stress response in the body. adBNST, anterodorsal BNST; CRF, corticotropin-releasing factor; CRFR1, CRF receptor 1; CRFR2, CRF receptor 2; GluR1, glutamate receptor 1; ovBNST, oval nucleus of the BNST; PACAP, pituitary adenylate cyclase activating polypeptide; PAC1, PACAP receptor 1; PKA, protein kinase A; PVN, paraventricular nucleus of the hypothalamus; STEP, striatal-enriched protein tyrosine phosphatase.
